CDK19 (Homo sapiens): relations recorded in Comparative Toxicogenomics Database
Pathway Commons computed the links between genes from records about chemicals. Many just mean that two genes share a chemical or a treatment in the cited papers.

CDK19 has its expression controlled by NOG [PMID 27188386].
CDK19 is affected by (-)-epigallocatechin 3-gallate [PMID 35701726]; 17beta-estradiol [PMID 31614463]; 2,3,7,8-tetrachlorodibenzodioxine [PMID 22298810]; Arsenic [PMID 25304211]; Copper [PMID 20971185]; Delta(9)-tetrahydrocannabinol [PMID 16597638]; Lactic Acid [PMID 30851411]; N(alpha)-methyl-L-tryptophan [PMID 31054353]; Vincristine [PMID 23649840]; acetylsalicylic acid [PMID 11906190]; afimoxifene [PMID 16849584]; avobenzone [PMID 31016361]; benzo[a]pyrene [PMID 20106945]; butanal [PMID 26079696]; cobalt dichloride [PMID 19320972]; copper(II) sulfate [PMID 19549813]; cyclosporin A [PMID 25562108]; cypermethrin [PMID 36063984]; dorsomorphin [PMID 27188386]; doxorubicin [PMID 29803840]; ethyl methanesulfonate [PMID 23649840]; mercury dibromide [PMID 26272509, 27188386]; methyl methanesulfonate [PMID 23649840]; motexafin gadolinium [PMID 16357179]; nickel atom [PMID 25583101].
CDK19 is affected by panobinostat [PMID 27188386]; paracetamol [PMID 22230336]; phenylmercury acetate [PMID 26272509, 27188386]; picoxystrobin [PMID 33512557]; progesterone [PMID 18037150]; silicon dioxide [PMID 25351596]; sodium arsenite [PMID 34032870]; sunitinib [PMID 31533062]; temozolomide [PMID 31758290]; trichostatin A [PMID 26272509, 27188386, 28542535]; valproic acid [PMID 23179753, 24383497, 25192806, 26272509, 27188386, 28001369]; zinc acetate [PMID 16357179].